Engineering a 3D platform for testis bioengineering: generation and proteomic profiling of decellularized fish testicular scaffolds
Engineering a 3D platform for testis bioengineering: generation and proteomic profiling of decellularized fish testicular scaffolds. Ivana Felipe Rosa, et al. Front Bioeng Biotechnol. 2025;13(NA). PMC12331664, F5

Protein-Protein Interaction (PPI) Networks of Differentially Abundant Proteins (DA Ps) (A,B) PPI networks constructed from differentially abundant proteins between decellularized testicular ECM (dtECM) and native testis, using their respective orthologs in Astyanax mexicanus and Danio rerio, reveal key interactions and clustering of proteins associated with extracellular matrix (ECM) structural integrity and adhesion-related pathways. (C,D) Following the same approach, PPI networks of depleted proteins—those with reduced abundance in dtECM—highlight disrupted interactions primarily affecting cellular processes such as metabolism and cytoskeletal organization. Nodes represent individual proteins, while edges (lines) denote connections based on a medium-confidence interaction score (score = 0.4). Functional clusters are color-coded to reflect distinct biological processes, providing insights into the structural and regulatory modifications induced by decellularization
